Reaction: 1,2-Diacyl-sn-glycerol(14:0/20:5(5Z,8Z,11Z,14Z,17Z)) + Phosphatidylcholine(20:5(5Z,8Z,11Z,14Z,17Z)/20:4(5Z,8Z,11Z,14Z)) = 1-20:5(5Z,8Z,11Z,14Z,17Z)-2-lysophosphatidylcholine + Triacylglycerol (14:0/20:5(5Z,8Z,11Z,14Z,17Z)/20:4(5Z,8Z,11Z,14Z))
Not balanced or not checked.
Compounds:
- 1,2-Diacyl-sn-glycerol(14:0/20:5(5Z,8Z,11Z,14Z,17Z)) (MNXM1091508; biggM:12dgr140205n3)
- Phosphatidylcholine(20:5(5Z,8Z,11Z,14Z,17Z)/20:4(5Z,8Z,11Z,14Z)) (MNXM1093805; biggM:pc205n3204n6)
- 1-20:5(5Z,8Z,11Z,14Z,17Z)-2-lysophosphatidylcholine (MNXM1091654; biggM:1agpc205)
- Triacylglycerol (14:0/20:5(5Z,8Z,11Z,14Z,17Z)/20:4(5Z,8Z,11Z,14Z)) (MNXM1094168; biggM:tag140205n3204n6)

The same reaction in each source database:
- BiGG: 1-20:5(5Z,8Z,11Z,14Z,17Z)-2-lysophosphatidylcholine + Triacylglycerol (14:0/20:5(5Z,8Z,11Z,14Z,17Z)/20:4(5Z,8Z,11Z,14Z)) = 1,2-Diacyl-sn-glycerol(14:0/20:5(5Z,8Z,11Z,14Z,17Z)) + Phosphatidylcholine(20:5(5Z,8Z,11Z,14Z,17Z)/20:4(5Z,8Z,11Z,14Z))

Names: Phospholipid: diacylglycerol acyltransferase (14:0/20:5(5Z,8Z,11Z,14Z,17Z)/20:4(5Z,8Z,11Z,14Z))

Source identifiers: BiGG PLDAGAT_MYRS_EPA_ARA_PC_7_c
MetaNetX MNXR161602
